SNAP23 (Homo sapiens): relations recorded in Comparative Toxicogenomics Database
Pathway Commons computed the links between genes from records about chemicals. Many just mean that two genes share a chemical or a treatment in the cited papers.

SNAP23 has its expression controlled by FGF2 [PMID 37664457]; NOG [PMID 27188386]; RGS2 [PMID 34170685]; TNF [PMID 30547786].
SNAP23 is affected by 2,3,7,8-tetrachlorodibenzodioxine [PMID 16054898, 29704546]; CGP 52608 [PMID 28238834]; FR900359 [PMID 37730182]; Lactic Acid [PMID 30851411]; N-methyl-4-phenylpyridinium; Resveratrol [PMID 23557933]; U0126 [PMID 12710931]; acrylamide [PMID 32763439]; aflatoxin B1 [PMID 27153756]; all-trans-retinoic acid [PMID 33167477]; benzo[a]pyrene [PMID 27901495]; cadmium atom [PMID 24284285]; caffeine [PMID 35688186]; copper(II) sulfate [PMID 19549813]; coumestrol [PMID 19167446]; cyclosporin A [PMID 25562108]; disodium selenite [PMID 18514395]; dorsomorphin [PMID 27188386]; formaldehyde [PMID 23649840]; fulvestrant [PMID 31601247]; hexadecanoic acid [PMID 30547786]; hydrogen peroxide [PMID 18951874]; ivermectin [PMID 32959892]; methylmercury chloride [PMID 28001369]; oleic acid [PMID 30547786].
SNAP23 is affected by p-chloromercuribenzoic acid [PMID 26272509, 27188386]; paracetamol [PMID 21420995]; phenylmercury acetate [PMID 27188386]; selenomethylselenocysteine [PMID 18514395]; succimer [PMID 26378955]; sunitinib [PMID 31533062]; tert-butyl hydroperoxide [PMID 15336504]; theophylline [PMID 18951874]; trichostatin A [PMID 28542535]; valproic acid [PMID 23179753, 25979313].
SNAP23 is in a complex with RORA.